OptFlux repository model iCyp752: Arginine and proline metabolism
Organism: an organism that the file does not name
21 reactions and 16 genes.
The model file names no subsystems; reactions are grouped by the subsystem or pathway that their identifiers have in BiGG, VMH, KEGG or MetaCyc, so a group may be only a fragment of its pathway.

1. Creatinine amidohydrolase, EC 3.5.2.10
   H2O + Creatinine → Creatine  (cytosol)
   Genes: PCC8801_4095

2. trans-4-Hydroxy-L-proline:NAD+ 5-oxidoreductase, EC 1.5.1.2
   NADH + H+ + 3-Hydroxy-L-1-pyrroline-5-carboxylate → NAD + trans-4-Hydroxy-L-proline  (cytosol)
   Genes: PCC8801_1696

3. trans-4-Hydroxy-L-proline:NADP+ 5-oxidoreductase, EC 1.5.1.2
   H+ + NADPH + 3-Hydroxy-L-1-pyrroline-5-carboxylate → NADP + trans-4-Hydroxy-L-proline  (cytosol)
   Genes: PCC8801_1696

4. L-1-Pyrroline-3-hydroxy-5-carboxylate:NAD+ oxidoreductase, EC 1.5.1.12
   2 H2O + NAD + 3-Hydroxy-L-1-pyrroline-5-carboxylate → NADH + H+ + 4-Hydroxy-L-glutamate  (cytosol)
   Genes: PCC8801_0117

5. L-1-Pyrroline-3-hydroxy-5-carboxylate:NADP+ oxidoreductase, EC 1.5.1.12
   2 H2O + NADP + 3-Hydroxy-L-1-pyrroline-5-carboxylate → H+ + NADPH + 4-Hydroxy-L-glutamate  (cytosol)
   Genes: PCC8801_0117

6. N-Methylimidazolidine-2,4-dione amidohydrolase (ATP-hydrolysing), EC 3.5.2.14
   2 H2O + ATP + N-Methylhydantoin → 2 H+ + ADP + Phosphate + N-Carbamoylsarcosine  (cytosol)
   Genes: PCC8801_1233 or PCC8801_1926

7. N2-Acetyl-L-ornithine:2-oxoglutarate aminotransferase, EC 2.6.1.11
   2-Oxoglutarate + N-Acetylornithine ⇌ L-Glutamate + 2-Acetamido-5-oxopentanoate  (cytosol)
   Genes: PCC8801_1986

8. ATP:L-glutamate 5-phosphotransferase, EC 2.7.2.11
   L-Glutamate + ATP → ADP + L-Glutamyl 5-phosphate  (cytosol)
   Genes: PCC8801_0986

9. L-Glutamate-5-semialdehyde:NADP+ 5-oxidoreductase (phosphorylationg), EC 1.2.1.41
   NADPH + L-Glutamyl 5-phosphate → Phosphate + NADP + L-Glutamate5-semialdehyde  (cytosol)
   Genes: (PCC8801_2022) or (PCC8801_1762)

10. L-glutamate 5-semialdehyde dehydratase (spontaneous)
   L-Glutamate5-semialdehyde ⇌ H2O + H+ + 1-Pyrroline-5-carboxylate  (cytosol)

11. L-Proline:NAD+ 5-oxidoreductase, EC 1.5.1.2
   NADH + 2 H+ + 1-Pyrroline-5-carboxylate → NAD + L-Proline  (cytosol)
   Genes: PCC8801_1696

12. proline oxidase, EC 1.5.1.2
   L-Proline + FAD → H+ + 1-Pyrroline-5-carboxylate + FADH2  (cytosol)
   Genes: PCC8801_0117

13. L-Proline:NADP+ 5-oxidoreductase, EC 1.5.1.2
   2 H+ + NADPH + 1-Pyrroline-5-carboxylate → NADP + L-Proline  (cytosol)
   Genes: PCC8801_1696

14. N2-Acetyl-L-ornithine:L-glutamate N-acetyltransferase, EC 2.3.1.35
   L-Glutamate + N-Acetylornithine ⇌ Ornithine + N-Acetyl-L-glutamate  (cytosol)
   Genes: PCC8801_0969

15. Carbamoyl-phosphate:L-ornithine carbamoyltransferase, EC 2.1.3.3
   Carbamoylphosphate + Ornithine ⇌ H+ + Phosphate + Citrulline  (cytosol)
   Genes: PCC8801_3007

16. N2-Acetyl-L-ornithine amidohydrolase, EC 3.5.1.14
   H2O + N-Acetylornithine ⇌ Acetate + Ornithine  (cytosol)
   Genes: PCC8801_1178

17. ATP:N-acetyl-L-glutamate 5-phosphotransferase, EC 2.7.2.8
   ATP + N-Acetyl-L-glutamate → ADP + n-acetylglutamyl-phosphate  (cytosol)
   Genes: PCC8801_1131

18. N-Acetyl-L-glutamate-5-semialdehyde:NADP+ 5-oxidoreductase, EC 1.2.1.38
   Phosphate + NADP + 2-Acetamido-5-oxopentanoate ⇌ H+ + NADPH + n-acetylglutamyl-phosphate  (cytosol)
   Genes: PCC8801_1946

19. L-Arginine carboxy-lyase, EC 4.1.1.19
   H+ + L-Arginine → CO2 + Agmatine  (cytosol)
   Genes: PCC8801_1650

20. Agmatine iminohydrolase, EC 3.5.3.12
   H2O + Agmatine → NH3 + N-Carbamoylputrescine  (cytosol)
   Genes: PCC8801_0985

21. N-Carbamoylputrescine amidohydrolase, EC 3.5.1.53
   H2O + 2 H+ + N-Carbamoylputrescine → NH3 + CO2 + Putrescine  (cytosol)

Genes: PCC8801_0986, PCC8801_1696, PCC8801_4095, PCC8801_2022, PCC8801_1762, PCC8801_0117, PCC8801_1233, PCC8801_1926, PCC8801_3007, PCC8801_0969, PCC8801_1986, PCC8801_1131, PCC8801_1946, PCC8801_1178, PCC8801_1650, PCC8801_0985